MNXR181567: alcohol dehydrogenase [NAD(P)+]

Reaction: NADH + H(+) + abieta-7,13-dien-18-al = Palustradienol + NAD(+)
Mass and charge balanced.
EC numbers: 1.1.1.71 (alcohol dehydrogenase [NAD(P)(+)])

The same reaction in each source database:
- ModelSEED rxn36241 (alcohol dehydrogenase [NAD(P)+]; ALCOHOL-DEHYDROGENASE-NADP+-RXN.c.metaexp.CPD-8693_CPD-8714_NAD_NADH; alcohol dehydrogenase [NAD(P)]; alcohol:NAD(P)+ oxidoreductase; aldehyde reductase (NADPH/NADH); retinal reductase): NAD + Palustradienol = NADH + H+ + Abietal
